Reaction: [Protein]-L-cysteine + 1-(5-O-Phospho-beta-D-ribofuranosyl)-5-(sulfanylcarbonyl)pyridin-1-ium-3-carbonyl adenylate + Reduced acceptor <=> [Protein]-L-cysteine + Pyridinium-3,5-bisthiocarboxylate mononucleotide + AMP + Acceptor
KEGG reaction R13533

[Equation]
[Protein]-L-cysteine + 1-(5-O-Phospho-beta-D-ribofuranosyl)-5-(sulfanylcarbonyl)pyridin-1-ium-3-carbonyl adenylate + Reduced acceptor <=> [Protein]-L-cysteine + Pyridinium-3,5-bisthiocarboxylate mononucleotide + AMP + Acceptor

[Compounds]
  AMP (C00020, C10H14N5O7P)
  Acceptor (C00028)
  Reduced acceptor (C00030)
  [Protein]-L-cysteine (C02743, C4H6N2O2SR2)
  Pyridinium-3,5-bisthiocarboxylate mononucleotide (C21767, C12H15NO9PS2)
  1-(5-O-Phospho-beta-D-ribofuranosyl)-5-(sulfanylcarbonyl)pyridin-1-ium-3-carbonyl adenylate (C21879, C22H27N6O16P2S)

[Enzymes]
  extrinsic cysteine-dependent pyridinium-3,5-bisthiocarboxylic acid mononucleotide synthase (EC 4.4.1.45)

[Comment]
  the second step of two-step reaction (see R13532, R12063+R13533)
